MNXR119732: reaction in the MetaNetX namespace

Reaction: (4-{4-[2-(gamma-L-glutamylamino)ethyl]phenoxymethyl}furan-2-yl)methanamine (MNXM726027) + 2 L-glutamate (MNXM741173) = methanofuran b (MNXM726270) + 2 H2O (WATER)
Mass and charge balanced.
Compounds:
- (4-{4-[2-(gamma-L-glutamylamino)ethyl]phenoxymethyl}furan-2-yl)methanamine (MNXM726027; chebi:88055), C19H26N3O5, charge 1, SMILES [NH3+]CC1=CC(COC2=CC=C(CCNC(=O)CC[C@H]([NH3+])C(=O)[O-])C=C2)=CO1
- L-glutamate (MNXM741173; chebi:29985), C5H8NO4, charge -1, SMILES [NH3+][C@@H](CCC(=O)[O-])C(=O)[O-]
- methanofuran b (MNXM726270; metacycM:CPD-7628), C29H38N5O11, charge -1, SMILES [NH3+]CC1=CC(COC2=CC=C(CCNC(=O)CC[C@H](NC(=O)CC[C@H](NC(=O)CC[C@H]([NH3+])C(=O)[O-])C(=O)[O-])C(=O)[O-])C=C2)=CO1
- H2O (WATER; mnx:WATER), H2O, charge 0, SMILES [H]O[H]

The same reaction in each source database:
- MetaCyc RXN-15949: (4-{4-[2-(gamma-L-glutamylamino)ethyl]phenoxymethyl}furan-2-yl)methanamine + 2 L-glutamate => methanofuran b + 2 H2O
- ModelSEED rxn42902: 2 L-Glutamate + 4-[N-gamma-L-glutamyl-)-p-(beta-aminoethyl)phenoxy-methyl]-2-(aminomethyl)furan = 2 H2O + methanofuran b
